receptor-type tyrosine-protein phosphatase mu
KEGG ortholog K05693
Symbol: PTPRM
EC: 3.1.3.48

## Pathways
Cell adhesion molecules (map04514)
Adherens junction (map04520)

## Functional classification
KEGG Orthology (KO) > Brite Hierarchies > Protein families: metabolism > Protein phosphatases and associated proteins
KEGG Orthology (KO) > Brite Hierarchies > Protein families: signaling and cellular processes > Cell adhesion molecules
Enzymes > 3. Hydrolases > 3.1  Acting on ester bonds > 3.1.3  Phosphoric-monoester hydrolases > 3.1.3.48  protein-tyrosine-phosphatase
Protein phosphatases and associated proteins > Protein tyrosine phosphatases (PTPs) > Class I PTPs (Classical) > Receptor PTPs
Cell adhesion molecules > Immunoglobulin superfamily > Type II RPTP family

## Genes in model organisms
Homo sapiens (human): PTPRM
Mus musculus (house mouse): Ptprm
Rattus norvegicus (rat): Ptprm
Danio rerio (zebrafish): si:ch1073-391i24.1

## Cross-references
GO: 0005001

## References
Gebbink MF et al. Cloning, expression and chromosomal localization of a new putative receptor-like protein tyrosine phosphatase. FEBS Lett 290:123-30 (1991) PMID:1655529
Aricescu AR et al. Molecular analysis of receptor protein tyrosine phosphatase mu-mediated cell adhesion. EMBO J 25:701-12 (2006) doi:10.1038/sj.emboj.7600974
